Compound: 1-Hydroxy-2-naphthaldehyde
KEGG compound C11427

Properties:
* Formula: C11H8O2
* Exact mass: 172.0524
* Mol weight: 172.18

Reactions:
* cis-4-(1'-Hydroxynaphth-2'-yl)-2-oxobut-3-enoate + H2O <=> 1-Hydroxy-2-naphthaldehyde + Pyruvate (R05648, EC 4.1.2.-)
* 1-Hydroxy-2-naphthaldehyde + NAD+ + H2O <=> 1-Hydroxy-2-naphthoate + NADH + H+ (R05649, EC 1.2.1.-)

Pathways:
* Polycyclic aromatic hydrocarbon degradation (map00624)
* Metabolic pathways (map01100)
* Microbial metabolism in diverse environments (map01120)
* Degradation of aromatic compounds (map01220)

Cross-references:
* CAS: 574-96-9
* PubChem: 13599
* ChEBI: 28091
* J-GLOBAL: J534.105A
